Bacterial secretion system (ec03070)

Organism: Escherichia coli K-12 MG1655
Source: ECMDB

Proteins
Putative type II secretion system M-type protein YghD (yghD, b2968, Q46832); Putative type II secretion system protein C (gspC, b3324, P45757); Putative type II secretion system protein D (gspD, b3325, P45758); Putative type II secretion system protein E (gspE, b3326, P45759); Putative type II secretion system protein F (gspF, b3327, P41441); Putative type II secretion system protein G (gspG, b3328, P41442); Putative type II secretion system protein H (gspH, b3329, P41443); Putative type II secretion system protein I (gspI, b3330, P45760); Putative type II secretion system protein J (gspJ, b3331, P45761); Putative type II secretion system protein K (gspK, b3332, P45762); Putative type II secretion system protein L (gspL, b3333, P45763); Putative type II secretion system protein M (gspM, b3334, P36678); Type 4 prepilin-like proteins leader peptide-processing enzyme (gspO, b3335, P25960)

Metabolites
Adenosine triphosphate